Reaction: Leu-enkephalin <-> Leu-enkephalin (SABIO-RK)

Saccharomyces cerevisiae: enzyme, OPT1 (P40897). Source: Enkephalins are transported by a novel eukaryotic peptide uptake system (PMID 10652283).
  - Leu-enkephalin => Leu-enkephalin; recombinant; pH 5.5, 30 °C; concentration(Leu-enkephalin) 0 to 0.001 M, Km(Leu-enkephalin) 0.00031 M